Anti-AC IgM-mediated suppression of TLR responses
MAPK phosphatase-1 is required for regulatory natural autoantibody-mediated inhibition of TLR responses. Caroline Grönwall, et al. Proc Natl Acad Sci U S A. 2012 Nov 27;109(48):19745-19750. PMC3511709, F6

Model of anti-AC IgM-mediated suppression of TLR responses. IgM antibodies to determinants on ACs recognize and form complexes with ACs (or AC microparticles), which recruit high levels of C1q and MBL. This AC–immune complex forms an interaction with DCs that may involve integrins, receptors for C1q and MBL, and other AC receptors. In quiescent DCs, these complexes may result in little or no effects on MAPK signaling. However, in the context of stimulation by agonists for endosomal (TLR3, -7, and -9) or membrane-associated (TLR4) innate immune receptors, there is an integration of signals with those from NAb–MBL/C1q–AC complexes that result in high nuclear expression of the anti-inflammatory phosphatase MKP-1. This pathway contributes to inhibition of the activation and nuclear localization of the primary MAP kinases and their downstream proinflammatory substrates.

Text mining of the figure suggests these Homo sapiens genes: TLR2, TLR4, C1QB, TLR1, C1QA, TLR10, MBL2, TLR8, TLR9, TLR3, TLR5, TLR7, TLR6
